1-Caffeoyl-beta-D-glucose
KEGG compound C10433

Properties
* Formula: C15H18O9
* Exact mass: 342.0951
* Mol weight: 342.298

Cross-references
* CAS: 14364-08-0
* PubChem: 12618
* ChEBI: 614
* KNApSAcK: C00002718
* 3DMET: B03841
* NIKKAJI: J1.989.319G
